MNXR187624: 3-oxo-glutaryl-[acp] methyl ester synthase

Reaction: CO2 (MNXM13) + a 3-oxoglutaryl-[acp] methyl ester (MNXM725936) + ACP (MNXM740696) = malonyl-pantetheine-4-phosphorylserine methyl ester residue (MNXM728993) + Malonyl-acyl-carrierprotein- (MNXM731940)
Not balanced or not checked.
Compounds:
- CO2 (MNXM13; chebi:16526), CO2, charge 0, SMILES O=C=O
- a 3-oxoglutaryl-[acp] methyl ester (MNXM725936; metacycM:3-Ketoglutaryl-ACP-methyl-ester), C20H31N3O12PS*2, charge -1, SMILES [*]N[C@@H](COP(=O)([O-])OCC(C)(C)[C@@H](O)C(=O)NCCC(=O)NCCSC(=O)CC(=O)CC(=O)OC)C([*])=O
- ACP (MNXM740696; seedM:cpd11493)
- malonyl-pantetheine-4-phosphorylserine methyl ester residue (MNXM728993; chebi:78845), C18H29N3O11PS*2, charge -1, SMILES [*]N[C@@H](COP(=O)([O-])OCC(C)(C)[C@@H](O)C(=O)NCCC(=O)NCCSC(=O)CC(=O)OC)C([*])=O
- Malonyl-acyl-carrierprotein- (MNXM731940; seedM:cpd11492)

The same reaction in each source database:
- ModelSEED rxn47768 (3-oxo-glutaryl-[acp] methyl ester synthase): Malonyl-acyl-carrierprotein- + Malonyl-acp-methyl-ester = CO2 + ACP + 3-Ketoglutaryl-ACP-methyl-ester
